Reaction: Trans-2,3-didehydroacyl-CoA (C10) + NADP(+) = a (2E,4E)-dienoyl-CoA + NADPH
Not balanced or not checked.
Compounds:
- Trans-2,3-didehydroacyl-CoA (C10) (MNXM22110; seedM:cpd17089)
- NADP(+) (MNXM5; chebi:58349), C21H25N7O17P3, charge -3, SMILES NC(=O)C1=CC=C[N+]([C@@H]2O[C@H](COP(=O)([O-])OP(=O)([O-])OC[C@H]3O[C@@H](N4C=NC5=C4N=CN=C5N)[C@H](OP(=O)([O-])[O-])[C@@H]3O)[C@@H](O)[C@H]2O)=C1
- a (2E,4E)-dienoyl-CoA (MNXM729023; chebi:85101), C26H35N7O17P3S*, charge -4, SMILES [*]/C=C/C=C/C(=O)SCCNC(=O)CCNC(=O)[C@H](O)C(C)(C)COP(=O)([O-])OP(=O)([O-])OC[C@H]1O[C@@H](N2C=NC3=C2N=CN=C3N)[C@H](O)[C@@H]1OP(=O)([O-])[O-]
- NADPH (MNXM738702; chebi:57783), C21H26N7O17P3, charge -4, SMILES NC(=O)C1=CN([C@@H]2O[C@H](COP(=O)([O-])OP(=O)([O-])OC[C@H]3O[C@@H](N4C=NC5=C4N=CN=C5N)[C@H](OP(=O)([O-])[O-])[C@@H]3O)[C@@H](O)[C@H]2O)C=CC1

The same reaction in each source database:
- ModelSEED: NADPH + H+ + trans,trans-2,3,4,5-Tetradehydroacyl-CoA = NADP + Trans-2,3-didehydroacyl-CoA (C10)

Names: 2,4-dienoyl-CoA reductase (C10); TTDA10COAR

Source identifiers: ModelSEED rxn13908
MetaNetX MNXR137820
